putative chitobiose transport system permease protein
KEGG ortholog K17246
Symbol: chiG

## Pathways
* ABC transporters (map02010)

## Functional classification
* KEGG Orthology (KO) > Brite Hierarchies > Protein families: signaling and cellular processes > Transporters
* Transporters > ABC transporters, prokaryotic type > Saccharide, polyol, and lipid transporters > Putative chitobiose transporter

## Genes in model organisms
* Synechocystis sp. PCC 6803: lacG

## Cross-references
* COG: COG0395
* TC: 3.A.1.1.40

## References
* Kazanov MD et al. Functional diversification of ROK-family transcriptional regulators of sugar catabolism in the Thermotogae phylum. Nucleic Acids Res 41:790-803 (2013) doi:10.1093/nar/gks1184
